Bioinformatics analysis and experimental validation of TTK as a biomarker for prognosis in non-small cell lung cancer
Bioinformatics analysis and experimental validation of TTK as a biomarker for prognosis in non-small cell lung cancer. Jiajia Chen, et al. Biosci Rep. 2020 Oct 30;40(10):BSR20202711. PMC7538683, F5

(A) Cell cycle signaling pathway is significantly enriched with BUB1B, BUB1, TTK, CDC45, CDC6, CHECK1, CCNB1, and CCNB2 that were involved in the cell cycle signaling pathway of NSCLC. (B) A p53 signaling pathway is significantly enriched with CCNB1, CCNB2, and RRM2 that were revealed in the p53 signaling pathway. The red star show the DEGs show up in cell cycle p53 signaling pathway. The red star indicates the enriched gene.

Candidate Homo sapiens genes, from OCR of the figure and alias matching: SMAD4, SKP2, ME1, PCNA, CDK7, CDK2, MYT1, ATM, ATR, BID, SIVA1, GDA, TSC2, PTEN, PRH2
Candidate Mus musculus genes, from OCR of the figure and alias matching: Smad4, Esp1, Skp2, Me1, Pcna, Cdk7, Cdk2, Myt1, dup, Atm, Atr, Far, Bid, Siva1, ci, Gda, Tsc2, Pten
